# fumarate hydratase subunit beta
KEGG ortholog K01678
Symbol: fumB
EC: 4.2.1.2

Reactions catalysed:
* (S)-Malate <=> Fumarate + H2O (R01082)

Pathways:
* Citrate cycle (TCA cycle) (map00020)
* Pyruvate metabolism (map00620)
* Carbon fixation pathways in prokaryotes (map00720)
* Metabolic pathways (map01100)
* Biosynthesis of secondary metabolites (map01110)
* Microbial metabolism in diverse environments (map01120)
* Carbon metabolism (map01200)

Modules:
* Citrate cycle (TCA cycle, Krebs cycle) (M00009)
* Citrate cycle, second carbon oxidation, 2-oxoglutarate => oxaloacetate (M00011)
* Reductive citrate cycle (Arnon-Buchanan cycle) (M00173)
* Dicarboxylate-hydroxybutyrate cycle (M00374)
* Incomplete reductive citrate cycle, acetyl-CoA => oxoglutarate (M00620)
* Methylcitrate cycle (M00982)

Functional classification:
* Enzymes > 4. Lyases > 4.2  Carbon-oxygen lyases > 4.2.1  Hydro-lyases > 4.2.1.2  fumarate hydratase

Cross-references:
* COG: COG1838
* GO: 0004333
